juglone biosynthesis (MetaCyc pathway; reactions matched in BKMS-react)

1. 1,4-dihydroxy-2-naphthoate + oxidized electron carrier + H+ = reduced two electron carrier + 1,4-naphthoquinone + CO2
   enzyme: no enzyme assigned
   note: natural substrates, generic
   ids: MetaCyc RXN-9098
2. 1,4-naphthoquinone + dioxygen + reduced two electron carrier = juglone + H2O + oxidized electron carrier
   enzyme:  (EC 1.14.99)
   note: natural substrates, generic
   ids: MetaCyc RXN-9099
Gene names in square brackets are Swiss-Prot proteins with that EC number.